MNXR123820: homomethionine N-monooxygenase

Reaction: CO2 (MNXM13) + (E)-5-(methylsulfanyl)pentanal oxime (MNXM3510) + 2 an oxidized flavin (MNXM729100) + 3 H2O (WATER) = 2 a reduced flavin (MNXM728238) + L-dihomomethionine (MNXM730703) + 2 O2 (MNXM735438)
Not balanced or not checked.
Compounds:
- CO2 (MNXM13; chebi:16526), CO2, charge 0, SMILES O=C=O
- (E)-5-(methylsulfanyl)pentanal oxime (MNXM3510; chebi:134682), C6H13NOS, charge 0, SMILES CSCCCC/C=N/O
- an oxidized flavin (MNXM729100; chebi:60531), C12H8N4O2*, charge -1, SMILES [*]N1C2=CC(C)=C(C)C=C2N=C2C(=O)[N-]C(=O)N=C21
- H2O (WATER; mnx:WATER), H2O, charge 0, SMILES [H]O[H]
- a reduced flavin (MNXM728238; chebi:62787), C12H11N4O2*, charge 0, SMILES [*]N1C2=CC(C)=C(C)C=C2NC2=C1NC(=O)NC2=O
- L-dihomomethionine (MNXM730703; chebi:134632), C7H15NO2S, charge 0, SMILES CSCCCC[C@H]([NH3+])C(=O)[O-]
- O2 (MNXM735438; chebi:15379), O2, charge 0, SMILES O=O
EC numbers: 1.14.14.42 (homomethionine N-monooxygenase)

The same reaction in each source database:
- MetaCyc RXNQT-4309: L-dihomomethionine + 2 dioxygen + 2 a reduced [NADPH-hemoprotein reductase] => (E)-5-(methylsulfanyl)pentanal oxime + 3 H2O + CO2 + 2 an oxidized [NADPH-hemoprotein reductase]
